1-O-acyl-N-(acetyl)-sphing-4-enine (cpd41299) in ModelSEED biochemistry

formula C21H38NO4R, charge 0; SMILES *C(=O)OC[C@H](NC(C)=O)[C@H](O)/C=C/CCCCCCCCCCCCC

ChEBI 84483

Formed in:
- N-(acetyl)-sphing-4-enine + a 1,2-diacyl-sn-glycero-3-phosphocholine <=> a 1-acyl-sn-glycero-3-phosphocholine + 1-O-acyl-N-(acetyl)-sphing-4-enine (rxn51930)
- N-(acetyl)-sphing-4-enine + a 1,2-diacyl-sn-glycero-3-phosphocholine <=> a 2-acyl-sn-glycero-3-phosphocholine + 1-O-acyl-N-(acetyl)-sphing-4-enine (rxn51931)
- N-(acetyl)-sphing-4-enine + a 1,2-diacyl-sn-glycero-3-phosphoethanolamine <=> a 1-acyl-sn-glycero-3-phosphoethanolamine + 1-O-acyl-N-(acetyl)-sphing-4-enine (rxn51936)
- N-(acetyl)-sphing-4-enine + a 1,2-diacyl-sn-glycero-3-phosphoethanolamine <=> L-1-Lysophosphatidylethanolamine + 1-O-acyl-N-(acetyl)-sphing-4-enine (rxn51937)